Curated chemical-gene interactions, Comparative Toxicogenomics Database (part 3 of 14)
Organism: Homo sapiens

- [[Gasoline co-treated with 1-Butanol] results in increased abundance of [Particulate Matter co-treated with the compound]] which results in increased expression of CDH3 mRNA (PMID 29432896)
- [[Gasoline co-treated with Ethanol] results in increased abundance of [Particulate Matter co-treated with the compound]] which results in increased expression of CDH3 mRNA (PMID 29432896)
- [[Gasoline co-treated with isobutyl alcohol] results in increased abundance of [Particulate Matter co-treated with the compound]] which results in increased expression of CDH3 mRNA (PMID 29432896)
- [Gasoline results in increased abundance of [Particulate Matter co-treated with the compound]] which results in increased expression of CDH3 mRNA (PMID 29432896)
- [[Gasoline co-treated with 1-Butanol] results in increased abundance of [Particulate Matter co-treated with the compound]] which results in increased expression of CDK10 mRNA (PMID 29432896)
- [[Gasoline co-treated with 1-Butanol] results in increased abundance of [Particulate Matter co-treated with the compound]] which results in increased expression of CDK5RAP3 mRNA (PMID 29432896)
- [[Gasoline co-treated with 1-Butanol] results in increased abundance of [Particulate Matter co-treated with the compound]] which results in increased expression of CDKN1A mRNA (PMID 29432896)
- [[Gasoline co-treated with Ethanol] results in increased abundance of [Particulate Matter co-treated with the compound]] which results in increased expression of CDKN1A mRNA (PMID 29432896)
- [[Gasoline co-treated with isobutyl alcohol] results in increased abundance of [Particulate Matter co-treated with the compound]] which results in increased expression of CDKN1A mRNA (PMID 29432896)
- [Gasoline results in increased abundance of [Particulate Matter co-treated with the compound]] which results in increased expression of CDKN1A mRNA (PMID 29432896)
- [Gasoline results in increased abundance of [Particulate Matter co-treated with the compound]] which results in increased expression of CDKN2A mRNA (PMID 29432896)
- [Gasoline results in increased abundance of [Particulate Matter co-treated with the compound]] which results in increased expression of CDKN2AIPNL mRNA (PMID 29432896)
- [Gasoline results in increased abundance of [Particulate Matter co-treated with the compound]] which results in decreased expression of CDT1 mRNA (PMID 29432896)
- [[Gasoline co-treated with Ethanol] results in increased abundance of [Particulate Matter co-treated with the compound]] which results in increased expression of CEBPD mRNA (PMID 29432896)
- [Gasoline results in increased abundance of [Particulate Matter co-treated with the compound]] which results in increased expression of CEBPD mRNA (PMID 29432896)
- [[Gasoline co-treated with 1-Butanol] results in increased abundance of [Particulate Matter co-treated with the compound]] which results in increased expression of CEBPG mRNA (PMID 29432896)
- [Gasoline results in increased abundance of [Particulate Matter co-treated with the compound]] which results in increased expression of CEBPG mRNA (PMID 29432896)
- [Gasoline results in increased abundance of [Particulate Matter co-treated with the compound]] which results in increased expression of CEL mRNA (PMID 29432896)
- [[Gasoline co-treated with 1-Butanol] results in increased abundance of [Particulate Matter co-treated with the compound]] which results in increased expression of CEMIP2 mRNA (PMID 29432896)
- [Gasoline results in increased abundance of [Particulate Matter co-treated with the compound]] which results in increased expression of CEMIP2 mRNA (PMID 29432896)
- [[Gasoline co-treated with 1-Butanol] results in increased abundance of [Particulate Matter co-treated with the compound]] which results in decreased expression of CENPA mRNA (PMID 29432896)
- [[Gasoline co-treated with isobutyl alcohol] results in increased abundance of [Particulate Matter co-treated with the compound]] which results in decreased expression of CENPA mRNA (PMID 29432896)
- [[Gasoline co-treated with isobutyl alcohol] results in increased abundance of [Particulate Matter co-treated with the compound]] which results in decreased expression of CENPF mRNA (PMID 29432896)
- [[Gasoline co-treated with Ethanol] results in increased abundance of [Particulate Matter co-treated with the compound]] which results in increased expression of CENPM mRNA (PMID 29432896)
- [[Gasoline co-treated with 1-Butanol] results in increased abundance of [Particulate Matter co-treated with the compound]] which results in increased expression of CEP19 mRNA (PMID 29432896)
- [Gasoline results in increased abundance of [Particulate Matter co-treated with the compound]] which results in increased expression of CEP19 mRNA (PMID 29432896)
- [[Gasoline co-treated with 1-Butanol] results in increased abundance of [Particulate Matter co-treated with the compound]] which results in decreased expression of CEP192 mRNA (PMID 29432896)
- [[Gasoline co-treated with isobutyl alcohol] results in increased abundance of [Particulate Matter co-treated with the compound]] which results in decreased expression of CEP192 mRNA (PMID 29432896)
- [Gasoline results in increased abundance of [Particulate Matter co-treated with the compound]] which results in decreased expression of CEP192 mRNA (PMID 29432896)
- [[Gasoline co-treated with 1-Butanol] results in increased abundance of [Particulate Matter co-treated with the compound]] which results in decreased expression of CEP85 mRNA (PMID 29432896)
- [[Gasoline co-treated with 1-Butanol] results in increased abundance of [Particulate Matter co-treated with the compound]] which results in decreased expression of CEPT1 mRNA (PMID 29432896)
- [Gasoline results in increased abundance of [Particulate Matter co-treated with the compound]] which results in decreased expression of CEPT1 mRNA (PMID 29432896)
- [[Gasoline co-treated with Ethanol] results in increased abundance of [Particulate Matter co-treated with the compound]] which results in decreased expression of CETN3 mRNA (PMID 29432896)
- [[Gasoline co-treated with 1-Butanol] results in increased abundance of [Particulate Matter co-treated with the compound]] which results in increased expression of CFAP251 mRNA (PMID 29432896)
- [[Gasoline co-treated with Ethanol] results in increased abundance of [Particulate Matter co-treated with the compound]] which results in increased expression of CFAP251 mRNA (PMID 29432896)
- [[Gasoline co-treated with isobutyl alcohol] results in increased abundance of [Particulate Matter co-treated with the compound]] which results in increased expression of CFAP251 mRNA (PMID 29432896)
- [Gasoline results in increased abundance of [Particulate Matter co-treated with the compound]] which results in increased expression of CFAP251 mRNA (PMID 29432896)
- [[Gasoline co-treated with Ethanol] results in increased abundance of [Particulate Matter co-treated with the compound]] which results in decreased expression of CGGBP1 mRNA (PMID 29432896)
- [[Gasoline co-treated with Ethanol] results in increased abundance of [Particulate Matter co-treated with the compound]] which results in increased expression of CHAC1 mRNA (PMID 29432896)
- [Gasoline results in increased abundance of [Particulate Matter co-treated with the compound]] which results in increased expression of CHAC1 mRNA (PMID 29432896)
- [[Gasoline co-treated with Ethanol] results in increased abundance of [Particulate Matter co-treated with the compound]] which results in increased expression of CHCHD2P6 mRNA (PMID 29432896)
- [[Gasoline co-treated with isobutyl alcohol] results in increased abundance of [Particulate Matter co-treated with the compound]] which results in increased expression of CHCHD2P6 mRNA (PMID 29432896)
- [[Gasoline co-treated with isobutyl alcohol] results in increased abundance of [Particulate Matter co-treated with the compound]] which results in decreased expression of CHD9 mRNA (PMID 29432896)
- [[Gasoline co-treated with 1-Butanol] results in increased abundance of [Particulate Matter co-treated with the compound]] which results in increased expression of CHMP1A mRNA (PMID 29432896)
- [Gasoline results in increased abundance of [Particulate Matter co-treated with the compound]] which results in increased expression of CHMP1A mRNA (PMID 29432896)
- [Gasoline results in increased abundance of [Particulate Matter co-treated with the compound]] which results in increased expression of CHRNA5 mRNA (PMID 29432896)
- [[Gasoline co-treated with 1-Butanol] results in increased abundance of [Particulate Matter co-treated with the compound]] which results in decreased expression of CHST15 mRNA (PMID 29432896)
- [[Gasoline co-treated with Ethanol] results in increased abundance of [Particulate Matter co-treated with the compound]] which results in decreased expression of CHST15 mRNA (PMID 29432896)
- [Gasoline results in increased abundance of [Particulate Matter co-treated with the compound]] which results in decreased expression of CHST15 mRNA (PMID 29432896)
- [[Gasoline co-treated with 1-Butanol] results in increased abundance of [Particulate Matter co-treated with the compound]] which results in decreased expression of CHST7 mRNA (PMID 29432896)
- [[Gasoline co-treated with isobutyl alcohol] results in increased abundance of [Particulate Matter co-treated with the compound]] which results in decreased expression of CHTOP mRNA (PMID 29432896)
- [[Gasoline co-treated with Ethanol] results in increased abundance of [Particulate Matter co-treated with the compound]] which results in increased expression of CIRBP mRNA (PMID 29432896)
- [[Gasoline co-treated with 1-Butanol] results in increased abundance of [Particulate Matter co-treated with the compound]] which results in increased expression of CITED2 mRNA (PMID 29432896)
- [[Gasoline co-treated with 1-Butanol] results in increased abundance of [Particulate Matter co-treated with the compound]] which results in increased expression of CITED4 mRNA (PMID 29432896)
- [[Gasoline co-treated with isobutyl alcohol] results in increased abundance of [Particulate Matter co-treated with the compound]] which results in increased expression of CITED4 mRNA (PMID 29432896)
- [[Gasoline co-treated with isobutyl alcohol] results in increased abundance of [Particulate Matter co-treated with the compound]] which results in decreased expression of CKLF mRNA (PMID 29432896)
- [[Gasoline co-treated with 1-Butanol] results in increased abundance of [Particulate Matter co-treated with the compound]] which results in increased expression of CKMT1A mRNA (PMID 29432896)
- [[Gasoline co-treated with Ethanol] results in increased abundance of [Particulate Matter co-treated with the compound]] which results in increased expression of CKMT1A mRNA (PMID 29432896)
- [[Gasoline co-treated with 1-Butanol] results in increased abundance of [Particulate Matter co-treated with the compound]] which results in decreased expression of CKS2 mRNA (PMID 29432896)
- [[Gasoline co-treated with Ethanol] results in increased abundance of [Particulate Matter co-treated with the compound]] which results in decreased expression of CKS2 mRNA (PMID 29432896)
- [[Gasoline co-treated with isobutyl alcohol] results in increased abundance of [Particulate Matter co-treated with the compound]] which results in decreased expression of CKS2 mRNA (PMID 29432896)
- [Gasoline results in increased abundance of [Particulate Matter co-treated with the compound]] which results in decreased expression of CKS2 mRNA (PMID 29432896)
- [[Gasoline co-treated with 1-Butanol] results in increased abundance of [Particulate Matter co-treated with the compound]] which results in increased expression of CLCF1 mRNA (PMID 29432896)
- [Gasoline results in increased abundance of [Particulate Matter co-treated with the compound]] which results in increased expression of CLCF1 mRNA (PMID 29432896)
- [[Gasoline co-treated with 1-Butanol] results in increased abundance of [Particulate Matter co-treated with the compound]] which results in decreased expression of CLCN6 mRNA (PMID 29432896)
- [[Gasoline co-treated with isobutyl alcohol] results in increased abundance of [Particulate Matter co-treated with the compound]] which results in decreased expression of CLCN6 mRNA (PMID 29432896)
- [Gasoline results in increased abundance of [Particulate Matter co-treated with the compound]] which results in decreased expression of CLCN6 mRNA (PMID 29432896)
- [[Gasoline co-treated with 1-Butanol] results in increased abundance of [Particulate Matter co-treated with the compound]] which results in increased expression of CLDN1 mRNA (PMID 29432896)
- [[Gasoline co-treated with Ethanol] results in increased abundance of [Particulate Matter co-treated with the compound]] which results in increased expression of CLDN1 mRNA (PMID 29432896)
- [[Gasoline co-treated with isobutyl alcohol] results in increased abundance of [Particulate Matter co-treated with the compound]] which results in increased expression of CLDN1 mRNA (PMID 29432896)
- [Gasoline results in increased abundance of [Particulate Matter co-treated with the compound]] which results in increased expression of CLDN1 mRNA (PMID 29432896)
- [[Gasoline co-treated with 1-Butanol] results in increased abundance of [Particulate Matter co-treated with the compound]] which results in increased expression of CLDN7 mRNA (PMID 29432896)
- [[Gasoline co-treated with Ethanol] results in increased abundance of [Particulate Matter co-treated with the compound]] which results in increased expression of CLDN7 mRNA (PMID 29432896)
- [Gasoline results in increased abundance of [Particulate Matter co-treated with the compound]] which results in increased expression of CLDN7 mRNA (PMID 29432896)
- [[Gasoline co-treated with 1-Butanol] results in increased abundance of [Particulate Matter co-treated with the compound]] which results in increased expression of CLSTN1 mRNA (PMID 29432896)
- [[Gasoline co-treated with 1-Butanol] results in increased abundance of [Particulate Matter co-treated with the compound]] which results in increased expression of CMIP mRNA (PMID 29432896)
- [[Gasoline co-treated with Ethanol] results in increased abundance of [Particulate Matter co-treated with the compound]] which results in increased expression of CMIP mRNA (PMID 29432896)
- [Gasoline results in increased abundance of [Particulate Matter co-treated with the compound]] which results in increased expression of CMIP mRNA (PMID 29432896)
- [[Gasoline co-treated with 1-Butanol] results in increased abundance of [Particulate Matter co-treated with the compound]] which results in increased expression of CMTM3 mRNA (PMID 29432896)
- [[Gasoline co-treated with Ethanol] results in increased abundance of [Particulate Matter co-treated with the compound]] which results in increased expression of CMTM3 mRNA (PMID 29432896)
- [Gasoline results in increased abundance of [Particulate Matter co-treated with the compound]] which results in increased expression of CMTM3 mRNA (PMID 29432896)
- [[Gasoline co-treated with isobutyl alcohol] results in increased abundance of [Particulate Matter co-treated with the compound]] which results in decreased expression of CNN2 mRNA (PMID 29432896)
- [Gasoline results in increased abundance of [Particulate Matter co-treated with the compound]] which results in decreased expression of CNN3 mRNA (PMID 29432896)
- [[Gasoline co-treated with isobutyl alcohol] results in increased abundance of [Particulate Matter co-treated with the compound]] which results in decreased expression of CNPY4 mRNA (PMID 29432896)
- [Gasoline results in increased abundance of [Particulate Matter co-treated with the compound]] which results in decreased expression of COA1 mRNA (PMID 29432896)
- [[Gasoline co-treated with 1-Butanol] results in increased abundance of [Particulate Matter co-treated with the compound]] which results in increased expression of COA8 mRNA (PMID 29432896)
- [Gasoline results in increased abundance of [Particulate Matter co-treated with the compound]] which results in increased expression of COA8 mRNA (PMID 29432896)
- [[Gasoline co-treated with 1-Butanol] results in increased abundance of [Particulate Matter co-treated with the compound]] which results in increased expression of COL17A1 mRNA (PMID 29432896)
- [[Gasoline co-treated with Ethanol] results in increased abundance of [Particulate Matter co-treated with the compound]] which results in increased expression of COL17A1 mRNA (PMID 29432896)
- [Gasoline results in increased abundance of [Particulate Matter co-treated with the compound]] which results in decreased expression of COL5A1 mRNA (PMID 29432896)
- [[Gasoline co-treated with 1-Butanol] results in increased abundance of [Particulate Matter co-treated with the compound]] which results in increased expression of COL7A1 mRNA (PMID 29432896)
- [[Gasoline co-treated with Ethanol] results in increased abundance of [Particulate Matter co-treated with the compound]] which results in increased expression of COL7A1 mRNA (PMID 29432896)
- [Gasoline results in increased abundance of [Particulate Matter co-treated with the compound]] which results in increased expression of COL7A1 mRNA (PMID 29432896)
- [[Gasoline co-treated with Ethanol] results in increased abundance of [Particulate Matter co-treated with the compound]] which results in decreased expression of COL8A1 mRNA (PMID 29432896)
- [Gasoline results in increased abundance of [Particulate Matter co-treated with the compound]] which results in decreased expression of COL8A1 mRNA (PMID 29432896)
- [[Gasoline co-treated with isobutyl alcohol] results in increased abundance of [Particulate Matter co-treated with the compound]] which results in decreased expression of COMMD1 mRNA (PMID 29432896)
- the compound results in increased expression of and results in decreased activity of COMT protein (PMID 28710019)
- [[Gasoline co-treated with 1-Butanol] results in increased abundance of [Particulate Matter co-treated with the compound]] which results in increased expression of COPE mRNA (PMID 29432896)
- [Gasoline results in increased abundance of [Particulate Matter co-treated with the compound]] which results in increased expression of COPE mRNA (PMID 29432896)
- [[Gasoline co-treated with Ethanol] results in increased abundance of [Particulate Matter co-treated with the compound]] which results in decreased expression of COPS3 mRNA (PMID 29432896)
- [[Gasoline co-treated with isobutyl alcohol] results in increased abundance of [Particulate Matter co-treated with the compound]] which results in decreased expression of COQ3 mRNA (PMID 29432896)
- [[Gasoline co-treated with 1-Butanol] results in increased abundance of [Particulate Matter co-treated with the compound]] which results in decreased expression of COQ5 mRNA (PMID 29432896)
- [[Gasoline co-treated with Ethanol] results in increased abundance of [Particulate Matter co-treated with the compound]] which results in decreased expression of COQ5 mRNA (PMID 29432896)
- [[Gasoline co-treated with isobutyl alcohol] results in increased abundance of [Particulate Matter co-treated with the compound]] which results in decreased expression of COQ5 mRNA (PMID 29432896)
- [Gasoline results in increased abundance of [Particulate Matter co-treated with the compound]] which results in decreased expression of COQ5 mRNA (PMID 29432896)
- [[Gasoline co-treated with 1-Butanol] results in increased abundance of [Particulate Matter co-treated with the compound]] which results in increased expression of COQ6 mRNA (PMID 29432896)
- [[Gasoline co-treated with 1-Butanol] results in increased abundance of [Particulate Matter co-treated with the compound]] which results in increased expression of CORO1C mRNA (PMID 29432896)
- [Gasoline results in increased abundance of [Particulate Matter co-treated with the compound]] which results in increased expression of CORO7 mRNA (PMID 29432896)
- [[Gasoline co-treated with isobutyl alcohol] results in increased abundance of [Particulate Matter co-treated with the compound]] which results in increased expression of COTL1 mRNA (PMID 29432896)
- [[Gasoline co-treated with Ethanol] results in increased abundance of [Particulate Matter co-treated with the compound]] which results in decreased expression of COX10 mRNA (PMID 29432896)
- [[Gasoline co-treated with isobutyl alcohol] results in increased abundance of [Particulate Matter co-treated with the compound]] which results in decreased expression of COX16 mRNA (PMID 29432896)
- [Gasoline results in increased abundance of [Particulate Matter co-treated with the compound]] which results in decreased expression of COX16 mRNA (PMID 29432896)
- [[Gasoline co-treated with 1-Butanol] results in increased abundance of [Particulate Matter co-treated with the compound]] which results in decreased expression of COX19 mRNA (PMID 29432896)
- [Gasoline results in increased abundance of [Particulate Matter co-treated with the compound]] which results in decreased expression of COX19 mRNA (PMID 29432896)
- [[Gasoline co-treated with isobutyl alcohol] results in increased abundance of [Particulate Matter co-treated with the compound]] which results in decreased expression of COX7C mRNA (PMID 29432896)
- [[Gasoline co-treated with 1-Butanol] results in increased abundance of [Particulate Matter co-treated with the compound]] which results in decreased expression of CPA4 mRNA (PMID 29432896)
- [[Gasoline co-treated with Ethanol] results in increased abundance of [Particulate Matter co-treated with the compound]] which results in decreased expression of CPA4 mRNA (PMID 29432896)
- [[Gasoline co-treated with isobutyl alcohol] results in increased abundance of [Particulate Matter co-treated with the compound]] which results in decreased expression of CPA4 mRNA (PMID 29432896)
- [Gasoline results in increased abundance of [Particulate Matter co-treated with the compound]] which results in decreased expression of CPA4 mRNA (PMID 29432896)
- [[Gasoline co-treated with 1-Butanol] results in increased abundance of [Particulate Matter co-treated with the compound]] which results in decreased expression of CPD mRNA (PMID 29432896)
- [[Gasoline co-treated with Ethanol] results in increased abundance of [Particulate Matter co-treated with the compound]] which results in decreased expression of CPD mRNA (PMID 29432896)
- [[Gasoline co-treated with isobutyl alcohol] results in increased abundance of [Particulate Matter co-treated with the compound]] which results in decreased expression of CPD mRNA (PMID 29432896)
- [Gasoline results in increased abundance of [Particulate Matter co-treated with the compound]] which results in decreased expression of CPD mRNA (PMID 29432896)
- [[Gasoline co-treated with Ethanol] results in increased abundance of [Particulate Matter co-treated with the compound]] which results in increased expression of CPT2 mRNA (PMID 29432896)
- [Gasoline results in increased abundance of [Particulate Matter co-treated with the compound]] which results in increased expression of CPT2 mRNA (PMID 29432896)
- [[Gasoline co-treated with 1-Butanol] results in increased abundance of [Particulate Matter co-treated with the compound]] which results in increased expression of CPVL mRNA (PMID 29432896)
- [Gasoline results in increased abundance of [Particulate Matter co-treated with the compound]] which results in increased expression of CPVL mRNA (PMID 29432896)
- [Gasoline results in increased abundance of [Particulate Matter co-treated with the compound]] which results in increased expression of CREB1 mRNA (PMID 29432896)
- [[Gasoline co-treated with isobutyl alcohol] results in increased abundance of [Particulate Matter co-treated with the compound]] which results in decreased expression of CREB3L2 mRNA (PMID 29432896)
- [[Gasoline co-treated with 1-Butanol] results in increased abundance of [Particulate Matter co-treated with the compound]] which results in increased expression of CREG1 mRNA (PMID 29432896)
- [[Gasoline co-treated with Ethanol] results in increased abundance of [Particulate Matter co-treated with the compound]] which results in increased expression of CREG1 mRNA (PMID 29432896)
- [[Gasoline co-treated with isobutyl alcohol] results in increased abundance of [Particulate Matter co-treated with the compound]] which results in decreased expression of CRIPT mRNA (PMID 29432896)
- [[Gasoline co-treated with 1-Butanol] results in increased abundance of [Particulate Matter co-treated with the compound]] which results in increased expression of CRISPLD2 mRNA (PMID 29432896)
- [[Gasoline co-treated with isobutyl alcohol] results in increased abundance of [Particulate Matter co-treated with the compound]] which results in increased expression of CRISPLD2 mRNA (PMID 29432896)
- [[Gasoline co-treated with 1-Butanol] results in increased abundance of [Particulate Matter co-treated with the compound]] which results in increased expression of CS mRNA (PMID 29432896)
- [[Gasoline co-treated with 1-Butanol] results in increased abundance of [Particulate Matter co-treated with the compound]] which results in decreased expression of CSF2RA mRNA (PMID 29432896)
- [[Gasoline co-treated with 1-Butanol] results in increased abundance of [Particulate Matter co-treated with the compound]] which results in increased expression of CSK mRNA (PMID 29432896)
- [[Gasoline co-treated with Ethanol] results in increased abundance of [Particulate Matter co-treated with the compound]] which results in increased expression of CSK mRNA (PMID 29432896)
- [[Gasoline co-treated with isobutyl alcohol] results in increased abundance of [Particulate Matter co-treated with the compound]] which results in increased expression of CSK mRNA (PMID 29432896)
- [Gasoline results in increased abundance of [Particulate Matter co-treated with the compound]] which results in increased expression of CSK mRNA (PMID 29432896)
- [[Gasoline co-treated with 1-Butanol] results in increased abundance of [Particulate Matter co-treated with the compound]] which results in increased expression of CSNK1E mRNA (PMID 29432896)
- [[Gasoline co-treated with isobutyl alcohol] results in increased abundance of [Particulate Matter co-treated with the compound]] which results in increased expression of CSNK1E mRNA (PMID 29432896)
- [[Gasoline co-treated with 1-Butanol] results in increased abundance of [Particulate Matter co-treated with the compound]] which results in increased expression of CSRP1 mRNA (PMID 29432896)
- [Gasoline results in increased abundance of [Particulate Matter co-treated with the compound]] which results in increased expression of CSRP1 mRNA (PMID 29432896)
- [[Gasoline co-treated with 1-Butanol] results in increased abundance of [Particulate Matter co-treated with the compound]] which results in increased expression of CST3 mRNA (PMID 29432896)
- [[Gasoline co-treated with Ethanol] results in increased abundance of [Particulate Matter co-treated with the compound]] which results in increased expression of CST3 mRNA (PMID 29432896)
- [Gasoline results in increased abundance of [Particulate Matter co-treated with the compound]] which results in increased expression of CST3 mRNA (PMID 29432896)
- [[Gasoline co-treated with 1-Butanol] results in increased abundance of [Particulate Matter co-treated with the compound]] which results in increased expression of CST6 mRNA (PMID 29432896)
- [[Gasoline co-treated with Ethanol] results in increased abundance of [Particulate Matter co-treated with the compound]] which results in decreased expression of CSTF3 mRNA (PMID 29432896)
- [Gasoline results in increased abundance of [Particulate Matter co-treated with the compound]] which results in increased expression of CTH mRNA (PMID 29432896)
- [[Gasoline co-treated with 1-Butanol] results in increased abundance of [Particulate Matter co-treated with the compound]] which results in increased expression of CTSH mRNA (PMID 29432896)
- [[Gasoline co-treated with Ethanol] results in increased abundance of [Particulate Matter co-treated with the compound]] which results in increased expression of CTSH mRNA (PMID 29432896)
- [Gasoline results in increased abundance of [Particulate Matter co-treated with the compound]] which results in increased expression of CTSH mRNA (PMID 29432896)
- [[Gasoline co-treated with 1-Butanol] results in increased abundance of [Particulate Matter co-treated with the compound]] which results in increased expression of CTSL mRNA (PMID 29432896)

Compound: Polycyclic Aromatic Hydrocarbons (MeSH D011084)
